Pathway figure: The possible inhibitory mechanism of ethyl acetate fraction of M
Paper: Anti-Inflammatory Potential of Ethyl Acetate Fraction of Moringa oleifera in Downregulating the NF-κB Signaling Pathway in Lipopolysaccharide-Stimulated Macrophages. Palanisamy Arulselvan, et al. Molecules. 2016 Nov;21(11):1452. PMC6273666, Figure 6
Text mining of the figure suggests these Homo sapiens genes: TLR4, MT-CO2, IL6, IL1B

Caption: Schematic illustration of the possible inhibitory mechanism of ethyl acetate fraction of M. oleifera in suppressing LPS-activated inflammatory pathway.
